RICTOR: pathway-derived functional interactions
Reactome functional interaction network. Organism: Homo sapiens.

RICTOR acts on [activation, catalysis] SGK1.
RICTOR acts on [activation] PRKCA.
RICTOR acts on and is inhibited (-) by [activation, catalysis, inhibition] AKT1.
RICTOR is acted on by [activation] GNA11, GNAQ, TSC1, TSC2.
RICTOR is functionally linked, without direction, to [same complex, shared input] DEPTOR, ILK, MAPKAP1, MLST8, MTOR, PRR5.
RICTOR is inhibited by (-) [inhibition] THEM4, TRIB3.